microRNA: hsa-miR-3913-5p
Species: Homo sapiens
Database: DIANA-TarBase

Experimentally supported targets (7):
ARID4A, E2F7, KMT2C, PAX5, SP1, SRGN, STK33
